Polymyositis Ossificans
Organism: Homo sapiens
Source: DisGeNet, disease

Members (5):
- CYP27B1, IL1A, IL1B, IL6, TNF